Curated chemical-gene interactions, Comparative Toxicogenomics Database
Organism: Homo sapiens

The compound results in increased activity of protein:
- NR1I2 (PMID 25455453)

Interactions in context:
- [the compound results in increased activity of NR1I2 protein] which results in increased expression of CYP3A4 mRNA (PMID 25455453)

Compound: Santonin (MeSH D012500)
